Reaction: methanol (CHEBI:17790) + pyrroloquinoline quinone (CHEBI:18315) => formaldehyde (CHEBI:16842) + pyrroloquinoline quinol (CHEBI:18356)

Mechanism proposal 1 (rating 2 of 3): A possible mechanism for oxidation of methanol to formaldehyde by MDH is an addition-elimination-protonation reaction. In this reaction, a lanthanide ion is directly bound to the pyrroloquinolinequinone cofactor (PQQ). The enzyme shows highest activity with early Ln, but a later-Ln (Eu) is shown here. In the first step (addition), the oxygen atom of the methanol substrate attacks the carbonyl carbon of PQQ. Simultaneously, the hydroxyl proton is donated to Asp299 which is acting as a general base. The next step (elimination) releases the formaldehyde product as a result of protonation of PQQ by the substrate, forming PQQH. A second protonation, this time by Asp299, forms PQQH2 and regenerates the enzyme active site.
Step 1. The oxygen of the methanol substrate attacks the carbonyl carbon of the PQQ redox cofactor and simultaneously donates its proton to Asp299, which acts as a general base.
Step 2. The formaldehyde product is released as a result of protonation of PQQ by the substrate.
Step 3. A second protonation of the cofactor forms PQQH2 and deprotonated Asp299.
Chemical components: bimolecular nucleophilic addition, overall product formed, native state of enzyme regenerated, native state of cofactor is not regenerated, rate-determining step, unimolecular elimination by the conjugate base, intermediate collapse, intermediate formation, cofactor used, overall reactant used, decoordination from a metal ion, proton transfer
References: (PMID:32369635); doi:10.7831/ras.8.0_186; (PMID:29286650); (PMID:33867022); (PMID:28488399)

Mechanism proposal 2 (rating 2 of 3): The first step of this mechanism, supported by computational studies, is a hydride transfer from the methanol substrate to the carbonyl carbon of PQQ. Asp299 acts as a general base, accepting a proton from the hydroxyl group of methanol. Asp299 then donates a proton to PQQ. Keto-enol tautomerisation forms PQQH2.
Step 1. Hydride transfer from the methanol substrate to the carbonyl carbon of PQQ. Asp299 acts as a general base, accepting a proton from the hydroxyl group of methanol.
Step 2. Proton transfer from Asp299 to PQQ.
Step 3. Keto-enol tautomerisation forms PQQH2.
Chemical components: native state of enzyme regenerated, overall product formed, hydride transfer, native state of cofactor is not regenerated, rate-determining step, decoordination from a metal ion, assisted keto-enol tautomerisation, cofactor used, overall reactant used, intermediate formation, proton transfer
References: (PMID:29286650); doi:10.7831/ras.8.0_186; (PMID:33867022)

Mechanism proposal 3 (rating 1 of 3): A retro-ene mechanism has been considered for the methanol reduction. As in the addition-elimination mechanism, in the first step, the oxygen atom of the methanol substrate attacks the carbonyl carbon of PQQ and the hydroxyl proton is donated to Asp299. In this case, PQQ is first protonated by Asp299 and then by the substrate, which releases the formaldehyde product. Computational studies comparing both the addition-elimination and retro-ene mechanisms rule out this mechanism.
Step 1. The oxygen of the methanol substrate attacks the carbonyl carbon of the PQQ redox cofactor and simultaneously donates its proton to Asp299, which acts as a general base.
Step 2. Protonation of PQQ by Asp299.
Step 3. The formaldehyde product is released as a result of protonation of PQQ by the substrate.
Chemical components: bimolecular nucleophilic addition, overall product formed, proton transfer, unimolecular elimination by the conjugate base, decoordination from a metal ion, intermediate collapse, cofactor used, overall reactant used, intermediate formation, rate-determining step
References: doi:10.7831/ras.8.0_186; (PMID:28488399); (PMID:32369635)

Catalytic residues:
- Asn290 (Asn256 in PDB 6fkw chain A): metal ligand
- Asp335 (Asp301 in PDB 6fkw chain A): metal ligand
- Glu206 (Glu172 in PDB 6fkw chain A): metal ligand
- Asp333 (Asp299 in PDB 6fkw chain A): metal ligand, proton acceptor, proton donor

The enzyme is lanthanide-dependent methanol dehydrogenase (EC 1.1.2.10), M-CSA entry 997. Reference protein: xoxF (I0JWN7) of Methylacidiphilum fumariolicum (strain SolV).
Lanthanide-dependent methanol dehydrogenase is a widespread enzyme used by methylotrophic bacteria to oxidise methanol for carbon and energy. The enzyme requires early lanthanide (Ln) metals in the 3+ oxidation state for catalytic activity. Across the series (La-Lu), catalytic activity of Ln-MDH decreases; Eu-MDH shows significantly lower catalytic activity than Ce-MDH, and Yb-MDH shows no catalytic activity. This is attributed to the lanthanide contraction effect whereby the ionic radius of Ln ions decreases as atomic number increases. In turn metal-ligand bond lengths decreases and Lewis acidity increases. Despite this, however, we observe a decrease in activity across the series. Nearly all strains of Methylobacterium have at least two types of MDHs, such as MxaFI, a Ca2+-dependent MDH, and XoxF, an Ln-dependent MDH. In contrast to Ca2+-dependent MDH (EC 1.1.2.7), Ln-dependent MDH shows little activity with Ca2+.
